# Deleobuvir (USAN/INN)
KEGG drug D10554

## Properties
- Formula: C34H33BrN6O3
- Exact mass: 652.1798
- Mol weight: 653.57

## Efficacy
- Antiviral, NS5B polymerase inhibitor

## Targets
- HCV NS5B polymerase

## Pathways of the targets
- Viral genome structure (ko03230)
- Viral replication (ko03240)
- Hepatitis C (ko05160)

## Class
- Antiviral
- DG03198  Anti-HCV agent
- DG02000  HCV NS5B polymerase inhibitor

## Classification
- Drug groups > Antiviral > DG03198  Anti-HCV agent > DG02000  HCV NS5B polymerase inhibitor > DG01828  Deleobuvir
- Antimicrobials > Antivirals > Genome replication inhibitor > HCV NS5A/NS5B inhibitor

## Comment
- Treatment of hepatitis C infection
- Chemical structure group: DG01828

## Cross-references
- CAS: 863884-77-9
- PubChem: 254741516
